One subsystem of Chang2011_MetabolicNetworkReconstruction_ChlamydomonasReinhardtii (BioModels MODEL1106200000), a genome-scale metabolic model of Chlamydomonas reinhardtii: 7 reactions and 1 gene.

- trans-4-Hydroxy-L-proline (protein-linked) [cytosol] ⇌ trans-4-Hydroxy-L-proline (protein-linked) [Golgi Apparatus]. protein-linked hydroxyproline transport (Golgi), no gene assigned.
- S-Adenosyl-L-homocysteine [cytosol] ⇌ S-Adenosyl-L-homocysteine [Golgi Apparatus]. S-Adenosylhomocysteine transport, Golgi, no gene assigned.
- S-Adenosyl-L-methionine [cytosol] ⇌ S-Adenosyl-L-methionine [Golgi Apparatus]. S-Adenosyl-L-methionine transport (Golgi), no gene assigned.
- H+ [Golgi Apparatus] ⇌ H+ [cytosol]. proton transport, Golgi, no gene assigned.
- UDP-L-arabinose [cytosol] ⇌ UDP-L-arabinose [Golgi Apparatus]. UDP-arabinose transport (Golgi), no gene assigned.
- UDP-galactose [cytosol] ⇌ UDP-galactose [Golgi Apparatus]. UDP-galactose transporter, Golgi, encoded by CRv4_Au5.s46.g11918.t1.
- H+ [cytosol] + UDP [cytosol] ⇌ UDP [Golgi Apparatus]. udp intracellular transport, golgi, no gene assigned.

Subsystem: Transport, Golgi